Tetracaine
Mus musculus, Comparative Toxicogenomics Database, MeSH D013748

Tetracaine results in decreased expression of protein:
- Ccnd1, Hnrnpa1 (PMID 34822839)

Tetracaine results in decreased phosphorylation of protein:
- Cdk2, Cdk4 (PMID 34822839)

Tetracaine results in decreased expression of mRNA:
- Hnrnpa2b1, Hnrnpc (PMID 34822839)

Tetracaine results in increased expression of mRNA:
- Hnrnpa0 (PMID 34822839)

Interactions in context:
- HNRNPA1 protein inhibits the reaction [Tetracaine results in decreased expression of CCND1 protein] (PMID 34822839)
- HNRNPA1 protein inhibits the reaction [Tetracaine results in decreased phosphorylation of CDK2 protein] (PMID 34822839)
- benzyloxycarbonylleucyl-leucyl-leucine aldehyde inhibits the reaction [Tetracaine results in decreased expression of HNRNPA1 mRNA] (PMID 34822839)
- HNRNPA1 protein results in decreased susceptibility to Tetracaine (PMID 34822839)
- Tetracaine results in decreased expression of and results in increased degradation of HNRNPA1 protein (PMID 34822839)
- Tetracaine inhibits the reaction [tetrabromobisphenol A results in increased activity of RYR1 protein] (PMID 18329244)

Effects on cell and tissue processes:
- Tetracaine affects calcium-mediated signaling, in Testis, Arteries, Muscle, Smooth, Vascular (PMID 22331418)
- Tetracaine inhibits the reaction [[9-cis-retinal results in increased cellular response to high light intensity] which results in increased cell death], in Photoreceptor Cells, Cell Line (PMID 24519941)
- Tetracaine results in decreased cellular metabolic process, in Skin, Cell Line, Tumor (PMID 34822839)
- [Tetracaine affects mitotic cell cycle process] which results in increased G0 to G1 transition, in Skin, Cell Line, Tumor (PMID 34822839)
- Tetracaine affects mitotic cell cycle process, in Skin, Cell Line, Tumor (PMID 34822839)
- [Tetracaine affects mitotic cell cycle process] which results in decreased mitotic S phase, in Skin, Cell Line, Tumor (PMID 34822839)
- Tetracaine inhibits the reaction [decamethrin results in increased monoatomic ion transport], in Nervous System, Cell Line, Tumor (PMID 2167745)
- KIT protein affects the reaction [Tetracaine affects regulation of vascular permeability], in Animal Structures, Leg (PMID 32061592)
- Tetracaine affects regulation of vascular permeability, in Animal Structures, Leg (PMID 32061592)
